MNXR105594: Amino Acid-Polyamine-Organocation (APC)

Reaction: L-proline [side 1] + L-threonine [side 2] = L-proline [side 2] + L-threonine [side 1]
Mass and charge balanced. Transport between compartments.
Compounds:
- L-proline (MNXM114; chebi:60039), C5H9NO2, charge 0, SMILES O=C([O-])[C@@H]1CCC[NH2+]1
- L-threonine (MNXM142; chebi:57926), C4H9NO3, charge 0, SMILES C[C@@H](O)[C@H]([NH3+])C(=O)[O-]
EC numbers: 2.A.3.8.1

The same reaction in each source database:
- BiGG r1650 (Amino Acid-Polyamine-Organocation (APC)): L-Proline [cytosol] + L-Threonine [extracellular] = L-Threonine [cytosol] + L-Proline [extracellular]
- VMH r1650: L-threonine [cytosol] + L-proline [extracellular] => L-threonine [extracellular] + L-proline [cytosol]
